sn-glycerol-1-phosphate dehydrogenase
Rhea reaction RHEA:21416

Enzyme classification: EC 1.1.1.261, sn-glycerol-1-phosphate dehydrogenase
Equation: sn-glycerol 1-phosphate + NADP(+) = dihydroxyacetone phosphate + NADPH + H(+)
Participants:
- sn-glycerol 1-phosphate [sn-glycerol 1-phosphate(2−)]: CHEBI:57685; formula C3H7O6P, charge -2; SMILES O=P([O-])([O-])OC[C@@H](O)CO
- NADP(+) [NADP(3−)]: CHEBI:58349; formula C21H25N7O17P3, charge -3; SMILES NC(=O)c1ccc[n+]([C@@H]2O[C@H](COP(=O)([O-])OP(=O)([O-])OC[C@H]3O[C@@H](n4cnc5c(N)ncnc54)[C@H](OP(=O)([O-])[O-])[C@@H]3O)[C@@H](O)[C@H]2O)c1
- dihydroxyacetone phosphate [glycerone phosphate(2−)]: CHEBI:57642; formula C3H5O6P, charge -2; SMILES O=C(CO)COP(=O)([O-])[O-]
- NADPH [NADPH(4−)]: CHEBI:57783; formula C21H26N7O17P3, charge -4; SMILES NC(=O)C1=CN([C@@H]2O[C@H](COP(=O)([O-])OP(=O)([O-])OC[C@H]3O[C@@H](n4cnc5c(N)ncnc54)[C@H](OP(=O)([O-])[O-])[C@@H]3O)[C@@H](O)[C@H]2O)C=CC1
- H(+) [hydron]: CHEBI:15378; formula H, charge 1; SMILES [H+]
Reaction SMILES (left to right): O=P([O-])([O-])OC[C@@H](O)CO.NC(=O)C1=CC=C[N+]([C@@H]2O[C@H](COP(=O)([O-])OP(=O)([O-])OC[C@H]3O[C@@H](N4C=NC5=C4N=CN=C5N)[C@H](OP(=O)([O-])[O-])[C@@H]3O)[C@@H](O)[C@H]2O)=C1>>O=C(CO)COP(=O)([O-])[O-].NC(=O)C1=CN([C@@H]2O[C@H](COP(=O)([O-])OP(=O)([O-])OC[C@H]3O[C@@H](N4C=NC5=C4N=CN=C5N)[C@H](OP(=O)([O-])[O-])[C@@H]3O)[C@@H](O)[C@H]2O)C=CC1.[H+]
Status: approved, chemically balanced.
Gene Ontology function: GO:0106358 glycerol-1-phosphate dehydrogenase (NADP+) activity
Cross-references: KEGG R05680

Enzymes curated in Swiss-Prot (68 proteins, 68 organisms):
- Aeropyrum pernix (strain ATCC 700893 / DSM 11879 / JCM 9820 / NBRC 100138 / K1): egsA, Glycerol-1-phosphate dehydrogenase [NAD(P)+] (Q9YER2; experimental; PMID:11846799)
- Archaeoglobus fulgidus (strain ATCC 49558 / DSM 4304 / JCM 9628 / NBRC 100126 / VC-16): egsA, Glycerol-1-phosphate dehydrogenase [NAD(P)+] (O28599; experimental; PMID:19558961)
- Bacillus subtilis (strain 168): egsA, Glycerol-1-phosphate dehydrogenase [NAD(P)+] (P94527; experimental; PMID:18558723)
- Methanothermobacter thermautotrophicus (strain ATCC 29096 / DSM 1053 / JCM 10044 / NBRC 100330 / Delta H) (Methanobacterium thermoautotrophicum): egsA, Glycerol-1-phosphate dehydrogenase [NAD(P)+] (P72010; experimental; PMID:9348086)
- Bacillus licheniformis (strain ATCC 14580 / DSM 13 / JCM 2505 / CCUG 7422 / NBRC 12200 / NCIMB 9375 / NCTC 10341 / NRRL NRS-1264 / Gibson 46): egsA, Glycerol-1-phosphate dehydrogenase [NAD(P)+] (Q65GC3; by sequence model)
- Bacillus velezensis (strain DSM 23117 / BGSC 10A6 / LMG 26770 / FZB42) (Bacillus amyloliquefaciens subsp. plantarum): egsA, Glycerol-1-phosphate dehydrogenase [NAD(P)+] (A7Z7G4; by sequence model)
- Caldivirga maquilingensis (strain ATCC 700844 / DSM 13496 / JCM 10307 / IC-167): egsA, Glycerol-1-phosphate dehydrogenase [NAD(P)+] (A8MC03; by sequence model)
- Cenarchaeum symbiosum (strain A): egsA, Glycerol-1-phosphate dehydrogenase [NAD(P)+] (A0RXV2; by sequence model)
- Geobacillus stearothermophilus (Bacillus stearothermophilus): egsA, Glycerol-1-phosphate dehydrogenase [NAD(P)+] (B3EYN8; by sequence model)
- Geobacillus thermodenitrificans (strain NG80-2): egsA, Glycerol-1-phosphate dehydrogenase [NAD(P)+] (A4IP94; by sequence model)
- Halalkalibacterium halodurans (strain ATCC BAA-125 / DSM 18197 / FERM 7344 / JCM 9153 / C-125) (Bacillus halodurans): egsA, Glycerol-1-phosphate dehydrogenase [NAD(P)+] (Q9KBR3; by sequence model)
- Haloarcula marismortui (strain ATCC 43049 / DSM 3752 / JCM 8966 / VKM B-1809) (Halobacterium marismortui): egsA, Glycerol-1-phosphate dehydrogenase [NAD(P)+] (Q5V5G2; by sequence model)
- Halobacterium salinarum (strain ATCC 29341 / DSM 671 / R1): egsA, Glycerol-1-phosphate dehydrogenase [NAD(P)+] (B0R3A6; by sequence model)
- Halobacterium salinarum (strain ATCC 700922 / JCM 11081 / NRC-1) (Halobacterium halobium): egsA, Glycerol-1-phosphate dehydrogenase [NAD(P)+] (Q9HS49; by sequence model)
- Haloquadratum walsbyi (strain DSM 16790 / HBSQ001): egsA, Glycerol-1-phosphate dehydrogenase [NAD(P)+] (Q18JW6; by sequence model)
- Halorubrum lacusprofundi (strain ATCC 49239 / DSM 5036 / JCM 8891 / ACAM 34): egsA, Glycerol-1-phosphate dehydrogenase [NAD(P)+] (B9LUA0; by sequence model)
- Hyperthermus butylicus (strain DSM 5456 / JCM 9403 / PLM1-5): egsA, Glycerol-1-phosphate dehydrogenase [NAD(P)+] (A2BN26; by sequence model)
- Ignicoccus hospitalis (strain KIN4/I / DSM 18386 / JCM 14125): egsA, Glycerol-1-phosphate dehydrogenase [NAD(P)+] (A8ABP9; by sequence model)
- Korarchaeum cryptofilum (strain OPF8): egsA, Glycerol-1-phosphate dehydrogenase [NAD(P)+] (B1L7K1; by sequence model)
- Metallosphaera sedula (strain ATCC 51363 / DSM 5348 / JCM 9185 / NBRC 15509 / TH2): egsA, Glycerol-1-phosphate dehydrogenase [NAD(P)+] (A4YIZ1; by sequence model)
- Methanobrevibacter smithii (strain ATCC 35061 / DSM 861 / OCM 144 / PS): egsA, Glycerol-1-phosphate dehydrogenase [NAD(P)+] (A5UJW3; by sequence model)
- Methanocaldococcus jannaschii (strain ATCC 43067 / DSM 2661 / JAL-1 / JCM 10045 / NBRC 100440) (Methanococcus jannaschii): egsA, Glycerol-1-phosphate dehydrogenase [NAD(P)+] (Q58122; by sequence model)
- Methanocella arvoryzae (strain DSM 22066 / NBRC 105507 / MRE50): egsA, Glycerol-1-phosphate dehydrogenase [NAD(P)+] (Q0W4M8; by sequence model)
- Methanococcoides burtonii (strain DSM 6242 / NBRC 107633 / OCM 468 / ACE-M): egsA, Glycerol-1-phosphate dehydrogenase [NAD(P)+] (Q12X59; by sequence model)
- Methanococcus aeolicus (strain ATCC BAA-1280 / DSM 17508 / OCM 812 / Nankai-3): egsA, Glycerol-1-phosphate dehydrogenase [NAD(P)+] (A6UUD2; by sequence model)
- Methanococcus maripaludis (strain C5 / ATCC BAA-1333): egsA, Glycerol-1-phosphate dehydrogenase [NAD(P)+] (A4FZY2; by sequence model)
- Methanococcus maripaludis (strain C6 / ATCC BAA-1332): egsA, Glycerol-1-phosphate dehydrogenase [NAD(P)+] (A9A874; by sequence model)
- Methanococcus maripaludis (strain C7 / ATCC BAA-1331): egsA, Glycerol-1-phosphate dehydrogenase [NAD(P)+] (A6VIL2; by sequence model)
- Methanococcus maripaludis (strain DSM 14266 / JCM 13030 / NBRC 101832 / S2 / LL): egsA, Glycerol-1-phosphate dehydrogenase [NAD(P)+] (Q6M0P4; by sequence model)
- Methanococcus vannielii (strain ATCC 35089 / DSM 1224 / JCM 13029 / OCM 148 / SB): egsA, Glycerol-1-phosphate dehydrogenase [NAD(P)+] (A6URL4; by sequence model)
- Methanocorpusculum labreanum (strain ATCC 43576 / DSM 4855 / Z): egsA, Glycerol-1-phosphate dehydrogenase [NAD(P)+] (A2ST19; by sequence model)
- Methanoculleus marisnigri (strain ATCC 35101 / DSM 1498 / JR1): egsA, Glycerol-1-phosphate dehydrogenase [NAD(P)+] (A3CX71; by sequence model)
- Methanopyrus kandleri (strain AV19 / DSM 6324 / JCM 9639 / NBRC 100938): egsA, Glycerol-1-phosphate dehydrogenase [NAD(P)+] (Q8TW08; by sequence model)
- Methanoregula boonei (strain DSM 21154 / JCM 14090 / 6A8): egsA, Glycerol-1-phosphate dehydrogenase [NAD(P)+] (A7I9R4; by sequence model)
- Methanosarcina acetivorans (strain ATCC 35395 / DSM 2834 / JCM 12185 / C2A): egsA, Glycerol-1-phosphate dehydrogenase [NAD(P)+] (Q8TJU1; by sequence model)
- Methanosarcina barkeri (strain Fusaro / DSM 804): egsA, Glycerol-1-phosphate dehydrogenase [NAD(P)+] (Q46FR7; by sequence model)
- Methanosarcina mazei (strain ATCC BAA-159 / DSM 3647 / Goe1 / Go1 / JCM 11833 / OCM 88) (Methanosarcina frisia): egsA, Glycerol-1-phosphate dehydrogenase [NAD(P)+] (Q8PZA4; by sequence model)
- Methanosphaera stadtmanae (strain ATCC 43021 / DSM 3091 / JCM 11832 / MCB-3): egsA, Glycerol-1-phosphate dehydrogenase [NAD(P)+] (Q2NFL8; by sequence model)
- Methanosphaerula palustris (strain ATCC BAA-1556 / DSM 19958 / E1-9c): egsA, Glycerol-1-phosphate dehydrogenase [NAD(P)+] (B8GGP5; by sequence model)
- Methanospirillum hungatei JF-1 (strain ATCC 27890 / DSM 864 / NBRC 100397 / JF-1): egsA, Glycerol-1-phosphate dehydrogenase [NAD(P)+] (Q2FPC7; by sequence model)
- Methanothrix thermoacetophila (strain DSM 6194 / JCM 14653 / NBRC 101360 / PT) (Methanosaeta thermophila): egsA, Glycerol-1-phosphate dehydrogenase [NAD(P)+] (A0B5P3; by sequence model)
- Natronomonas pharaonis (strain ATCC 35678 / DSM 2160 / CIP 103997 / JCM 8858 / NBRC 14720 / NCIMB 2260 / Gabara) (Halobacterium pharaonis): egsA, Glycerol-1-phosphate dehydrogenase [NAD(P)+] (Q3ING6; by sequence model)
- Nitrosopumilus maritimus (strain SCM1): egsA, Glycerol-1-phosphate dehydrogenase [NAD(P)+] (A9A2U8; by sequence model)
- Picrophilus torridus (strain ATCC 700027 / DSM 9790 / JCM 10055 / NBRC 100828 / KAW 2/3): egsA, Glycerol-1-phosphate dehydrogenase [NAD(P)+] (Q6L0R7; by sequence model)
- Pyrobaculum aerophilum (strain ATCC 51768 / DSM 7523 / JCM 9630 / CIP 104966 / NBRC 100827 / IM2): egsA, Glycerol-1-phosphate dehydrogenase [NAD(P)+] (Q8ZWP5; by sequence model)
- Pyrobaculum arsenaticum (strain DSM 13514 / JCM 11321 / PZ6): egsA, Glycerol-1-phosphate dehydrogenase [NAD(P)+] (A4WLW1; by sequence model)
- Pyrobaculum calidifontis (strain DSM 21063 / JCM 11548 / VA1): egsA, Glycerol-1-phosphate dehydrogenase [NAD(P)+] (A3MTM6; by sequence model)
- Pyrobaculum islandicum (strain DSM 4184 / JCM 9189 / GEO3): egsA, Glycerol-1-phosphate dehydrogenase [NAD(P)+] (A1RV58; by sequence model)
- Pyrobaculum neutrophilum (strain DSM 2338 / JCM 9278 / NBRC 100436 / V24Sta) (Thermoproteus neutrophilus): egsA, Glycerol-1-phosphate dehydrogenase [NAD(P)+] (B1YCY7; by sequence model)
- Pyrococcus abyssi (strain GE5 / Orsay): egsA, Glycerol-1-phosphate dehydrogenase [NAD(P)+] (Q9V0V0; by sequence model)
- Pyrococcus furiosus (strain ATCC 43587 / DSM 3638 / JCM 8422 / Vc1): egsA, Glycerol-1-phosphate dehydrogenase [NAD(P)+] (Q8U147; by sequence model)
- Pyrococcus horikoshii (strain ATCC 700860 / DSM 12428 / JCM 9974 / NBRC 100139 / OT-3): egsA, Glycerol-1-phosphate dehydrogenase [NAD(P)+] (O59144; by sequence model)
- Saccharolobus islandicus (strain L.S.2.15 / Lassen #1) (Sulfolobus islandicus): egsA, Glycerol-1-phosphate dehydrogenase [NAD(P)+] (C3MQ22; by sequence model)
- Saccharolobus islandicus (strain M.14.25 / Kamchatka #1) (Sulfolobus islandicus): egsA, Glycerol-1-phosphate dehydrogenase [NAD(P)+] (C3MVE1; by sequence model)
- Saccharolobus islandicus (strain M.16.27) (Sulfolobus islandicus): egsA, Glycerol-1-phosphate dehydrogenase [NAD(P)+] (C3N5P0; by sequence model)
- Saccharolobus islandicus (strain M.16.4 / Kamchatka #3) (Sulfolobus islandicus): egsA, Glycerol-1-phosphate dehydrogenase [NAD(P)+] (C4KHB6; by sequence model)
- Saccharolobus islandicus (strain Y.G.57.14 / Yellowstone #1) (Sulfolobus islandicus): egsA, Glycerol-1-phosphate dehydrogenase [NAD(P)+] (C3NEA4; by sequence model)
- Saccharolobus islandicus (strain Y.N.15.51 / Yellowstone #2) (Sulfolobus islandicus): egsA, Glycerol-1-phosphate dehydrogenase [NAD(P)+] (C3NHE5; by sequence model)
- Saccharolobus solfataricus (strain ATCC 35092 / DSM 1617 / JCM 11322 / P2) (Sulfolobus solfataricus): egsA, Glycerol-1-phosphate dehydrogenase [NAD(P)+] (Q9UXE7; by sequence model)
- Shouchella clausii (strain KSM-K16) (Alkalihalobacillus clausii): egsA, Glycerol-1-phosphate dehydrogenase [NAD(P)+] (Q5WL08; by sequence model)
- Staphylothermus marinus (strain ATCC 43588 / DSM 3639 / JCM 9404 / F1): egsA, Glycerol-1-phosphate dehydrogenase [NAD(P)+] (A3DN28; by sequence model)
- Sulfolobus acidocaldarius (strain ATCC 33909 / DSM 639 / JCM 8929 / NBRC 15157 / NCIMB 11770): egsA, Glycerol-1-phosphate dehydrogenase [NAD(P)+] (Q4JB01; by sequence model)
- Sulfurisphaera tokodaii (strain DSM 16993 / JCM 10545 / NBRC 100140 / 7) (Sulfolobus tokodaii): egsA, Glycerol-1-phosphate dehydrogenase [NAD(P)+] (P58460; by sequence model)
- Thermococcus kodakarensis (strain ATCC BAA-918 / JCM 12380 / KOD1) (Pyrococcus kodakaraensis (strain KOD1)): egsA, Glycerol-1-phosphate dehydrogenase [NAD(P)+] (Q5JH91; by sequence model)
- Thermococcus sibiricus (strain DSM 12597 / MM 739): egsA, Glycerol-1-phosphate dehydrogenase [NAD(P)+] (C6A2E4; by sequence model)
- Thermofilum pendens (strain DSM 2475 / Hrk 5): egsA, Glycerol-1-phosphate dehydrogenase [NAD(P)+] (A1RZJ9; by sequence model)
- Thermoplasma acidophilum (strain ATCC 25905 / DSM 1728 / JCM 9062 / NBRC 15155 / AMRC-C165): egsA, Glycerol-1-phosphate dehydrogenase [NAD(P)+] (Q9HJ16; by sequence model)
- Thermoplasma volcanium (strain ATCC 51530 / DSM 4299 / JCM 9571 / NBRC 15438 / GSS1): egsA, Glycerol-1-phosphate dehydrogenase [NAD(P)+] (Q979B1; by sequence model)

Literature: PMID:9348086, PMID:15876564, PMID:19558961, PMID:18558723, PMID:11846799
